Pathway figure: Proteasome degradation cycle
Paper: Colorectal cancer and NF-κB signaling pathway. Parichehr Hassanzadeh. Gastroenterol Hepatol Bed Bench. 2011 Summer;4(3):127-132. PMC4017424, F3
